prochaetoglobosin I (cpd33484) in ModelSEED biochemistry

formula C32H38N2O2, charge 0, mass 482.664; SMILES CC1=C[C@@H]2/C=C/C[C@H](C)/C=C(\C)CC/C=C/C(=O)[C@@]23C(=O)N[C@@H](Cc2c[nH]c4ccccc24)[C@@H]3[C@@H]1C; InChIKey PAFRQNXHHHYHMF-XPBHXYGASA-N

MetaCyc CPD-17428

Formed in:
- ATP + NADPH + L-Tryptophan + H+ + CPD-17434 <=> H2O + NADP + PPi + AMP + ACP + prochaetoglobosin I (rxn44498)
Consumed in:
- O2 + Reduced flavin + prochaetoglobosin I <=> H2O + H+ + Flavin + prochaetoglobosin IV (rxn41193)
- 2 O2 + 2 Reduced flavin + prochaetoglobosin I <=> 2 H2O + 2 H+ + 2 Flavin + cytoglobosin D (rxn42132)